Organism: Homo sapiens

Regulation collected from pathway and interaction resources:
- APLP1 (Amyloid beta precursor like protein 1) acts on [this gene product] [Cellinker; PMID 32589946]
- APP (Amyloid-beta precursor protein) acts on [this gene product] [Cellinker; PMID 32589946]

Intercellular roles and location: adhesion, cell adhesion, cell surface, ecm, ligand, plasma membrane, plasma membrane peripheral, plasma membrane transmembrane, transmembrane

Target: CNTN3
Identifier: Q9P232
Protein name: Contactin-3